Reaction: (1R,5S)-carveol (MNXM1371223) + NADP(+) (MNXM5) = (S)-(-)-citronellal (MNXM6560) + NADPH (MNXM738702)
Not balanced or not checked.
Compounds:
- (1R,5S)-carveol (MNXM1371223; chebi:15388), C10H16O, charge 0, SMILES C=C(C)[C@H]1CC=C(C)[C@H](O)C1
- NADP(+) (MNXM5; chebi:58349), C21H25N7O17P3, charge -3, SMILES NC(=O)C1=CC=C[N+]([C@@H]2O[C@H](COP(=O)([O-])OP(=O)([O-])OC[C@H]3O[C@@H](N4C=NC5=C4N=CN=C5N)[C@H](OP(=O)([O-])[O-])[C@@H]3O)[C@@H](O)[C@H]2O)=C1
- (S)-(-)-citronellal (MNXM6560; chebi:368), C10H18O, charge 0, SMILES CC(C)=CCC[C@H](C)CC=O
- NADPH (MNXM738702; chebi:57783), C21H26N7O17P3, charge -4, SMILES NC(=O)C1=CN([C@@H]2O[C@H](COP(=O)([O-])OP(=O)([O-])OC[C@H]3O[C@@H](N4C=NC5=C4N=CN=C5N)[C@H](OP(=O)([O-])[O-])[C@@H]3O)[C@@H](O)[C@H]2O)C=CC1

The same reaction in each source database:
- ModelSEED: NADP + 3 H+ + (+)-trans-Carveol = NADPH + (S)-(-)-Citronellal

Names: alcohol dehydrogenase [NAD(P)+]; ALCOHOL-DEHYDROGENASE-NADP+-RXN.c.metaexp.CPD-260_CPD-7986_NADP_NADPH; alcohol dehydrogenase [NAD(P)]; alcohol:NAD(P)+ oxidoreductase; aldehyde reductase (NADPH/NADH); retinal reductase; alcohol dehydrogenase [NAD(P)(+)]
EC numbers: 1.1.1.71 (alcohol dehydrogenase [NAD(P)(+)])
Source identifiers: ModelSEED rxn36030
MetaNetX MNXR181365
